THBSs (Thrombospondin and thrombospondin-like domains containing)
Signalling relations curated in SPIKE. Organism: Homo sapiens.
A multi-domain matrix glycoproteins that has been shown to be a natural inhibitor of neovascularization and tumorigenesis and angiogenesis inhibitors.

Family with members: COMP, THBS1, THBS2, THBS3, THBS4